Scheme of the main steps for autophagy and their regulation by AMPK
AMPK: Regulation of Metabolic Dynamics in the Context of Autophagy. Isaac Tamargo-Gómez, et al. Int J Mol Sci. 2018 Dec;19(12):3812. PMC6321489, Figure 3

Scheme of the main steps for autophagy and their regulation by AMPK. An autophagy pathway starts with the formation of the isolation membrane, also known as phagophore. The autophagy implicates the coordinated temporal and spatial activation of numerous molecular components. (A): The ULK1-FIP200-ATG13-ATG101 complex is responsible for initiating the autophagic process. The activity of this protein complex is antagonistically regulated by mTORC1 (inhibitory phosphorylation) and by AMPK, which both activates the ULK1 complex as well as inhibits the activity of the mTORC1 complex. (B): The ClassIII PI3K complex formed by VPS34, Beclin1, ATG14, AMBRA1, and other subunits creates a membrane domain enriched in PtsIns3P, which drives the nucleation of ATG (AuTophaGy-related) proteins in the phagophore, either directly or indirectly. AMPK is able to increase the pro-autophagic function of this complex and to enhance its formation, whereas mTORC1 activity negatively regulates its function. (C): Two different transmembrane proteins, the vacuole membrane protein 1 (VMP1) and ATG9 participate in the recruitment of membranes to the phagophore. AMPK is able to phosphorylate ATG9, which increases its recruitment towards autophagosome formation sites. (D): Two ubiquitin-like (UBL) protein conjugation systems (ATG12- and LC3- UBLs) involving the participation of ATG4 cysteine proteinases (which activate LC3 by cleaving its carboxyl terminus), the E1-like enzyme ATG7 (common to both conjugation systems), and the E2-like enzymes ATG10 (ATG12 system), and ATG3 (LC3 system). In coordination, the activity of both systems is required to conjugate LC3 (and other members of this protein family homologous to yeast ATG8) to a phosphatidyl-ethanolamine lipid at the nascent pre-autophagosomal membrane. (E): Upon completion, fully-formed autophagosomes move along the microtubule network, eventually fusing with a lysosome, thus acquiring hydrolytic activity, and thus becoming autolysosomes. Several SNARE-like proteins (i.e., Syntaxin17 and VAMP8, among others) are required for efficient fusion between lysosomes and autophagosomes. Once content and inner membrane are degraded by acidic hydrolases, the resultant molecules (amino acids, nucleotides, lipids, etc.) are recycled back to the cytoplasm by membrane permeases.

Possible Homo sapiens genes, matched automatically to the figure's text: DEPTOR, SNAR-E, ATG101, ATG12, ATG10, ATG7, ATG3, ATG13
